PKM2: innate immunity interactions
Curated in InnateDB. Organism: Homo sapiens.

EZH2 interacts with PKM2 (physical association). anti bait coimmunoprecipitation, epithelial cell, prostate gland, PMID 24457600; affinity chromatography technology, PMID 24457600
ISG15 interacts with PKM2 (physical association). affinity chromatography technology, PMID 16009940; unspecified method, epithelial cell, cervical cancer cell line, PMID 16009940
PKM2 interacts with IKBKAP (physical association). anti tag coimmunoprecipitation, embryonic kidney cell line, PMID 18303054; affinity chromatography technology, PMID 18303054
SUZ12 interacts with PKM2 (physical association). anti bait coimmunoprecipitation, epithelial cell, prostate gland, PMID 24457600; affinity chromatography technology, PMID 24457600